# Ziconotide Analgesia Action Pathway (SMP0126445, PW128043)

Organism: Homo sapiens
Category: Metabolite Pathway / Drug Action

## Summary
Ziconotide, also known as SNX-111, is an N-type calcium channel antagonist used to manage patients with severe chronic pain who cannot tolerate, or who have not responded adequately to other treatments such as intrathecal morphine and systemic analgesics. Ziconotide is a neurotoxic peptide derived from the cone snail Conus magus comprising 25 amino acids with three disulphide bonds. It is used to manage severe chronic pain through the inhibition of N-type calcium channels involved in nociceptive signalling.Ziconotide was granted FDA approval on December 28, 2004 under the brand name Prialt. To date, ziconotide is the only calcium channel blocking peptide approved for use by the FDA. Nociceptive pain signalling is a complex processing pathway involving peripheral nociceptors, primary afferent nerve fibres, and downstream CNS neurons located in the spinal cord such as the dorsal root ganglion. Voltage-gated calcium channels (VGCCs) are important regulatory components of neural signalling, including type-N voltage-gated calcium channels. N-type channel activate lightly myelinated Aδ- and C-fibres, which mediate the release of neurotransmitters substance P, calcitonin gene-related peptide (CGRP), and glutamate. This causes downstream nociceptive neuronal activity and pain perception. Substance P and CGRP both also induce inflammation, further exasperating chronic pain. Ziconotide inhibits Voltage-dependent N-type calcium channels in presynaptic neurons. This prevents calcium from entering the neuron which prevents neurotransmitter release from the dorsal root ganglion as well as other nociceptive neurons. Therefore substance P, CGRP, and glutamate are not released into the synapse and cannot activate the substance P receptors, CGRP receptors, or the N-Methyl-D-aspartic acid receptors on the post-synaptic neuron. This causes hyperpolarization, with a down-stream effect of hyperalgesia, a prevention of pain signalling.

## Proteins
Receptor activity-modifying protein 1 (RAMP1, O60894); Voltage-dependent calcium channel subunit alpha-2/delta-2 (CACNA2D2, Q9NY47); Voltage-dependent L-type calcium channel subunit beta-4 (CACNB4, O00305); Voltage-dependent L-type calcium channel subunit beta-1 (CACNB1, Q02641); Calcitonin gene-related peptide 1 (CALCA, P06881); Calcitonin gene-related peptide type 1 receptor (CALCRL, Q16602); Glutamate [NMDA] receptor subunit epsilon-1 (GRIN2A, Q12879); Glutamate [NMDA] receptor subunit epsilon-2 (GRIN2B, Q13224); Glutamate [NMDA] receptor subunit 3A (GRIN3A, Q8TCU5); Substance-P receptor (TACR1, P25103); Vesicular glutamate transporter 3 (SLC17A8, Q8NDX2); Vesicular glutamate transporter 2 (SLC17A6, Q9P2U8); Voltage-dependent N-type calcium channel subunit alpha-1B (CACNA1B, Q00975); Calcitonin (CALCA, P01258)

## Compounds and other labels in the diagram
Activation; Calcium; Inhibition; L-Glutamic acid; Peptide; Substance P

## References
PMID 29126136, PMID 21150297, PMID 24698266, PMID 24382884, PMID 8814901, PMID 1697665, PMID 11932068, PMID 27756538, PMID 25287861, PMID 32994816, PMID 3872459, PMID 2571128, PMID 16554811, PMID 1321501